Type: protein
Organism: Homo sapiens

Curated causal relations that act on it:
1. CSNK2A1 (Casein kinase II subunit alpha) up-regulates the activity of [this protein] by phosphorylation at Ser183 (GPGDDLCsDLEEAPE).
  Evidence (PMID 12972610; in vitro): [this protein] inhibits the interaction of Hes1 with its transcriptional corepressor Gro/TLE. Moreover, it promotes proteolytic degradation of Hes1. This effect is maximal when both Hes1 and [this protein] contain the WRPW motif and is reduced when [this protein] is mutated to eliminate a conserved site (Ser183) that can be phosphorylated by protein kinase CK2.
2. ATOH1 (Transcription factor ATOH1) increases the expression of [this protein] by transcriptional regulation (indirect).
  Evidence (PMID 17826772; Homo sapiens): Electrophoretic mobility shift assays and luciferase assays show that ATOH1 activates [this protein] transcription through binding to three clustered E boxes of its promoter.

Regulated entity: HES6
Identifier: Q96HZ4
Protein name: Transcription cofactor HES-6